One subsystem of iCN718, a genome-scale metabolic model of Acinetobacter baumannii AYE: 13 reactions and 15 genes.

- CO2 + H2O -> H+ + Bicarbonate in the cytosol. HCO3 equilibration reaction (EC 4.2.1.1), encoded by ABAYE_RS01830 or ABAYE_RS14015. Rhea 10749, 10748; KEGG R10092, R00132; MetaNetX MNXR100482.
- 2 H+ [cytosol] + Menaquinol 8 [cytosol] + Nitrate [cytosol] -> H2O [cytosol] + 2 H+ [extracellular space] + Menaquinone 8 [cytosol] + Nitrite [cytosol]. Nitrate reductase (Menaquinol-8), encoded by ABAYE_RS08080. Rhea 29141, 29142; MetaNetX MNXR101988.
- 5 H+ + 3 NADH + Nitrite -> 2 H2O + 3 NAD+ + Ammonium in the cytosol. Nitrite Reductase (NADH) (EC 1.7.1.4, 1.7.1.15), encoded by ABAYE_RS08070. Rhea 24629, 24628; KEGG R00787; MetaNetX MNXR102062.
- 5 H+ + 3 NADPH + Nitrite -> 2 H2O + 3 NADP+ + Ammonium in the cytosol. Nitrite Reductase (NADPH) (EC 1.7.1.4), encoded by ABAYE_RS08070. Rhea 24634, 24632; KEGG R00789; MetaNetX MNXR102063.
- 2 2-Nitropropane + O2 <-> 2 Acetone + 2 H+ + 2 Nitrite in the cytosol. 2-nitropropane dioxygenase (EC 1.13.11.32, 1.13.12.16), encoded by ABAYE_RS05345 or ABAYE_RS11680. MetaNetX MNXR102013.
- L-Aspartate <-> Fumarate + Ammonium in the cytosol. L-aspartase (EC 4.3.1.1), encoded by aspA. Rhea 16603, 16604; KEGG R00490; MetaNetX MNXR96099.
- D-Alanine + FAD + H2O <-> FADH2 + Ammonium + Pyruvate in the cytosol. D-Amino acid dehydrogenase (EC 1.4.99.1), encoded by ABAYE_RS08180 or ABAYE_RS18740. MetaNetX MNXR97073.
- Anthranilate + NADH + O2 -> Catechol + CO2 + NAD+ + Ammonia in the cytosol. ANDO1, encoded by ABAYE_RS09735 and ABAYE_RS09740.
- Anthranilate + NADPH + O2 -> Catechol + CO2 + NADP+ + Ammonia in the cytosol. ANDO2, encoded by ABAYE_RS09735 and ABAYE_RS09740.
- 2-Oxoglutarate + L-Glutamine + H+ + NADPH <-> 2 L-Glutamate + NADP+ in the cytosol. Glutamate synthase (NADPH) (EC 1.4.1.13), encoded by ABAYE_RS02025 and ABAYE_RS02030. Rhea 15503, 15501; KEGG R00114; MetaNetX MNXR100291.
- 2-Oxoglutarate + L-Glutamine + H+ + NADH <-> 2 L-Glutamate + NAD+ in the cytosol. Glutamate synthase  NADH2 (EC 1.4.1.14), encoded by ABAYE_RS02025 and ABAYE_RS02030. Rhea 13753, 13755; KEGG R00093; MetaNetX MNXR100289.
- L-Glutamate + H2O + NAD+ <-> 2-Oxoglutarate + 2 H+ + NADH + Ammonia in the cytosol. Glutamate dehydrogenase (NAD) (EC 1.4.1.3, 1.4.1.2, 1.4.1.4), encoded by ABAYE_RS02275 or ABAYE_RS13810. Rhea 15135, 15136; KEGG R00243; MetaNetX MNXR100085.
- L-Glutamate + H2O + NADP+ <-> 2-Oxoglutarate + H+ + NADPH + Ammonium in the cytosol. Glutamate dehydrogenase (NADP) (EC 1.4.1.13, 1.4.1.3, 1.4.1.4), encoded by ABAYE_RS02275 or ABAYE_RS13810. Rhea 11613, 11614; KEGG R00248; MetaNetX MNXR100086.

Subsystem: Nitrogen metabolism